Automatic matches of the figure's words to Homo sapiens gene names (unchecked): CYP1A2, CYP2E1, CYP3A4
Automatic matches of the figure's words to Mus musculus gene names (unchecked): Cyp1a2, Cyp2e1, 11S

Caption: Schematic overview of linoleic acid metabolic pathway and some related metabolites in heat‐stressed broilers. Red, metabolites in HS group versus NT group upregulation
Paper: Hepatic lipid metabolomics in response to heat stress in local broiler chickens breed (Huaixiang chickens). Yan Guo, et al. Vet Med Sci. 2021 Jul;7(4):1369-1378. PMC8294384, F6
Pathway figure: Hepatic lipid metabolomics in response to heat stress in local broiler chickens breed (Huaixiang chickens)
